Regulon: TreR regulon
Organism: Lactobacillus plantarum WCFS1
Source: RegPrecise 3
Regulator type: Transcription factor
Regulation mode: repressor
Size: 3 genes in 1 operons
Method: comparative genomics reconstruction; positions are relative to the first gene's start codon
Biological process: Trehalose utilization
Effector: Trehalose-6-phosphate
Regulator family: GntR/Others
Regulator locus tag: lp_0262
Regulog: TreR - Lactobacillaceae

Regulated operons:
Operon treR-treA-treP
  Site: CAACTTGTCTAAACAAGTCT at -59 (score 5.6)
  treR (lp_0262): Trehalose utilization transcriptional repressor TreR, GntR family
  treA (lp_0263): Trehalose-6-phosphate hydrolase (EC 3.2.1.93)
  treP (lp_0264): Trehalose-specific PTS system, EIIABC component (EC 2.7.1.69)
